MNXR167652: reaction in the MetaNetX namespace

Reaction: (2E,23Z,26Z,29Z,32Z,35Z)-octatriacontahexaenoyl-CoA + H2O = (3R)-hydroxy-(23Z,26Z,29Z,32Z,35Z)-octatriacontapentaenoyl-CoA
Mass and charge balanced.

The same reaction in each source database:
- Rhea 39559: (3R)-hydroxy-(23Z,26Z,29Z,32Z,35Z)-octatriacontapentaenoyl-CoA = (2E,23Z,26Z,29Z,32Z,35Z)-octatriacontahexaenoyl-CoA + H2O
